ABCC8
Type: protein
Organism: Homo sapiens
Identifier: Q09428
Protein name: ATP-binding cassette sub-family C member 8

Curated causal relations that act on it:
- RAPGEF4 (Rap guanine nucleotide exchange factor 4) up-regulates the quantity of ABCC8 by binding.
  Evidence (PMID 21478675; Homo sapiens): The SUR1 subunit of KATP channels recruits Epac2 to the plasma membrane where a signaling complex comprised of Epac2, Rap1 and PLC-ε is formed. Rap1 is activated by Epac2, and the activated form of Rap1 binds to and activates PLC-ε.
- PKA (protein family: PRKACA, PRKACG, PRKACB) down-regulates the activity of ABCC8 by phosphorylation.
  Evidence (PMID 35065096; Homo sapiens, pancreatic beta cell): Activated PKA and EPAC enhance insulin granular exocytosis by insulin granular priming and phosphorylates sulfonylurea receptor (SUR1) KATP channel subunit and thereby closes KATP-channels in the plasma membrane [13,43,82], leading to membrane depolarization, and opening of the voltage gated Ca2+-channels. This leads to an increased influx of extracellular Ca2+, which triggers fusion of intracellular insulin-containing granules with the plasma membrane and thereby insulin secretion.